Protein: Samhd1 (SAM domain and HD domain, 1)
Species: Mus musculus
Database: PhosphoSitePlus regulatory sites
Protein type: EC 3.1.4.-
UniProt: Q60710

Modified sites with a known effect (1):
- T634 phosphorylation: DIIAPLItPLKWNNK | function: enzymatic activity, inhibited; protein conformation | note: ablates its antiviral  activity | PMID 27920203
